Acetaminophen (part 4 of 8)
Homo sapiens, Comparative Toxicogenomics Database, MeSH D000082

- [Dietary Carbohydrates co-treated with Acetaminophen] results in decreased expression of CD69 mRNA (PMID 17093179)
- [Dietary Carbohydrates co-treated with Acetaminophen] results in increased expression of CD93 mRNA (PMID 17093179)
- CDC5L gene polymorphism affects the susceptibility to Acetaminophen (PMID 26104854)
- Acetylcysteine inhibits the reaction [Acetaminophen results in increased expression of CDK7 mRNA] (PMID 33971260)
- CFAP20 gene polymorphism affects the susceptibility to Acetaminophen (PMID 26104854)
- Acetylcysteine inhibits the reaction [Acetaminophen results in increased expression of CHEK1 mRNA] (PMID 33971260)
- CHFR gene polymorphism affects the susceptibility to Acetaminophen (PMID 26104854)
- [Glycochenodeoxycholic Acid co-treated with Deoxycholic Acid co-treated with Chenodeoxycholic Acid co-treated with Glycodeoxycholic Acid co-treated with Glycocholic Acid co-treated with Acetaminophen] results in increased expression of CHI3L1 mRNA (PMID 33819548)
- CNNM3 gene polymorphism affects the susceptibility to Acetaminophen (PMID 26104854)
- [Acetaminophen co-treated with Lipopolysaccharides] results in decreased expression of COX16 mRNA (PMID 31059760)
- [Acetaminophen co-treated with Lipopolysaccharides] results in decreased expression of COX4I1 mRNA (PMID 31059760)
- [Acetaminophen co-treated with Lipopolysaccharides] results in decreased expression of COX6C mRNA (PMID 31059760)
- [Acetaminophen co-treated with Lipopolysaccharides] results in decreased expression of COX7A1 mRNA (PMID 31059760)
- [Acetaminophen co-treated with Lipopolysaccharides] results in decreased expression of COX7A2 mRNA (PMID 31059760)
- [Acetaminophen co-treated with Lipopolysaccharides] results in decreased expression of COX7A2L mRNA (PMID 31059760)
- [Acetaminophen co-treated with Lipopolysaccharides] results in decreased expression of COX7B mRNA (PMID 31059760)
- [Acetaminophen co-treated with Lipopolysaccharides] results in decreased expression of COX7C mRNA (PMID 31059760)
- [Acetaminophen co-treated with Lipopolysaccharides] results in decreased expression of COXFA4 mRNA (PMID 31059760)
- Acetylcysteine inhibits the reaction [Acetaminophen results in increased expression of CRY1 mRNA] (PMID 33971260)
- [Glycochenodeoxycholic Acid co-treated with Deoxycholic Acid co-treated with Chenodeoxycholic Acid co-treated with Glycodeoxycholic Acid co-treated with Glycocholic Acid co-treated with Acetaminophen] results in increased expression of CSF1 mRNA (PMID 33819548)
- Acetaminophen promotes the reaction [CTNNB1 protein binds to PPP2R5A protein] (PMID 30567741)
- Acetaminophen results in increased expression of and results in decreased phosphorylation of CTNNB1 protein (PMID 30567741)
- [Glycochenodeoxycholic Acid co-treated with Deoxycholic Acid co-treated with Chenodeoxycholic Acid co-treated with Glycodeoxycholic Acid co-treated with Glycocholic Acid co-treated with Acetaminophen] results in decreased expression of CTNNB1 mRNA (PMID 33819548)
- PPP2CA protein affects the reaction [Acetaminophen affects the localization of CTNNB1 protein] (PMID 30567741)
- PPP2CA protein affects the reaction [Acetaminophen results in increased expression of and results in decreased phosphorylation of CTNNB1 protein] (PMID 30567741)
- PPP2R5A protein affects the reaction [Acetaminophen affects the localization of CTNNB1 protein] (PMID 30567741)
- PPP2R5A protein affects the reaction [Acetaminophen results in increased expression of and results in decreased phosphorylation of CTNNB1 protein] (PMID 30567741)
- [Glycochenodeoxycholic Acid co-treated with Deoxycholic Acid co-treated with Chenodeoxycholic Acid co-treated with Glycodeoxycholic Acid co-treated with Glycocholic Acid co-treated with Acetaminophen] results in decreased expression of CTTN mRNA (PMID 33819548)
- [Acetaminophen co-treated with Glycochenodeoxycholic Acid co-treated with Deoxycholic Acid co-treated with Chenodeoxycholic Acid co-treated with Glycodeoxycholic Acid co-treated with Glycocholic Acid] results in decreased expression of CXCL13 mRNA (PMID 34589561)
- [Acetaminophen co-treated with lipopolysaccharide, E. coli O26-B6] results in increased expression of CXCL8 mRNA (PMID 29594315)
- [Acetaminophen co-treated with Lipopolysaccharides] results in increased expression of CXCL8 mRNA (PMID 31059760)
- Acetaminophen promotes the reaction [Mustard Gas results in increased secretion of CXCL8 protein] (PMID 31048000)
- Lipopolysaccharides promotes the reaction [Acetaminophen results in increased secretion of CXCL8 protein] (PMID 31059760)
- CXXC5 gene polymorphism affects the susceptibility to Acetaminophen (PMID 26104854)
- CYB561D2 gene polymorphism affects the susceptibility to Acetaminophen (PMID 26104854)
- CYB5R1 gene polymorphism affects the susceptibility to Acetaminophen (PMID 26104854)
- [Acetaminophen co-treated with Lipopolysaccharides] results in increased expression of CYBA mRNA (PMID 31059760)
- [CYP1A1 protein results in increased metabolism of Phenacetin] which results in increased chemical synthesis of Acetaminophen (PMID 32198085)
- [Glycochenodeoxycholic Acid co-treated with Deoxycholic Acid co-treated with Chenodeoxycholic Acid co-treated with Glycodeoxycholic Acid co-treated with Glycocholic Acid co-treated with Acetaminophen] results in increased expression of CYP1A1 mRNA (PMID 33819548)
- Oxygen deficiency inhibits the reaction [Acetaminophen results in increased expression of CYP1A1 mRNA] (PMID 33811995)
- CYP1A2 protein results in increased chemical synthesis of Acetaminophen (PMID 12401345, 15155557, 21915887)
- [CYP1A2 protein results in increased metabolism of Phenacetin] which results in increased chemical synthesis of Acetaminophen (PMID 19135037, 31706005, 35366062)
- CYP1A2 protein results in increased oxidation of Acetaminophen (PMID 10811468)
- CYP1A2 results in increased metabolism of Acetaminophen (PMID 20566340)
- [CYP2E1 protein co-treated with CYP1A2 protein] results in increased susceptibility to Acetaminophen (PMID 28762043)
- Fluvoxamine inhibits the reaction [CYP1A2 protein results in increased chemical synthesis of Acetaminophen] (PMID 21915887)
- furafylline inhibits the reaction [CYP1A2 protein results in increased chemical synthesis of Acetaminophen] (PMID 21915887)
- GSTM1 protein inhibits the reaction [[CYP2E1 protein co-treated with CYP1A2 protein] results in increased susceptibility to Acetaminophen] (PMID 28762043)
- obeticholic acid inhibits the reaction [CYP1A2 protein results in increased chemical synthesis of Acetaminophen] (PMID 27939613)
- Oxygen deficiency inhibits the reaction [Acetaminophen results in increased expression of CYP1A2 mRNA] (PMID 33811995)
- CYP1B1 gene polymorphism affects the susceptibility to Acetaminophen (PMID 26104854)
- [Glycochenodeoxycholic Acid co-treated with Deoxycholic Acid co-treated with Chenodeoxycholic Acid co-treated with Glycodeoxycholic Acid co-treated with Glycocholic Acid co-treated with Acetaminophen] results in decreased expression of CYP27A1 mRNA (PMID 33819548)
- CYP2A6 results in increased metabolism of Acetaminophen (PMID 20566340)
- [Glycochenodeoxycholic Acid co-treated with Deoxycholic Acid co-treated with Chenodeoxycholic Acid co-treated with Glycodeoxycholic Acid co-treated with Glycocholic Acid co-treated with Acetaminophen] results in decreased expression of CYP2A6 mRNA (PMID 33819548)
- [Glycochenodeoxycholic Acid co-treated with Deoxycholic Acid co-treated with Chenodeoxycholic Acid co-treated with Glycodeoxycholic Acid co-treated with Glycocholic Acid co-treated with Acetaminophen] results in decreased expression of CYP2B6 mRNA (PMID 33819548)
- [Glycochenodeoxycholic Acid co-treated with Deoxycholic Acid co-treated with Chenodeoxycholic Acid co-treated with Glycodeoxycholic Acid co-treated with Glycocholic Acid co-treated with Acetaminophen] results in decreased expression of CYP2C18 mRNA (PMID 33819548)
- [Glycochenodeoxycholic Acid co-treated with Deoxycholic Acid co-treated with Chenodeoxycholic Acid co-treated with Glycodeoxycholic Acid co-treated with Glycocholic Acid co-treated with Acetaminophen] results in decreased expression of CYP2C19 mRNA (PMID 33819548)
- [Acetaminophen co-treated with Glycochenodeoxycholic Acid co-treated with Deoxycholic Acid co-treated with Chenodeoxycholic Acid co-treated with Glycodeoxycholic Acid co-treated with Glycocholic Acid] results in decreased expression of CYP2C8 mRNA (PMID 34589561)
- [Glycochenodeoxycholic Acid co-treated with Deoxycholic Acid co-treated with Chenodeoxycholic Acid co-treated with Glycodeoxycholic Acid co-treated with Glycocholic Acid co-treated with Acetaminophen] results in decreased expression of CYP2C8 mRNA (PMID 33819548)
- [Glycochenodeoxycholic Acid co-treated with Deoxycholic Acid co-treated with Chenodeoxycholic Acid co-treated with Glycodeoxycholic Acid co-treated with Glycocholic Acid co-treated with Acetaminophen] results in decreased expression of CYP2C9 mRNA (PMID 33819548)
- [Acetaminophen co-treated with Glycochenodeoxycholic Acid co-treated with Deoxycholic Acid co-treated with Chenodeoxycholic Acid co-treated with Glycodeoxycholic Acid co-treated with Glycocholic Acid] results in decreased expression of CYP2E1 mRNA (PMID 34589561)
- CYP2E1 protein results in increased metabolism of Acetaminophen (PMID 12464242, 15576447)
- CYP2E1 protein results in increased susceptibility to Acetaminophen (PMID 11212141, 28762043)
- CYP2E1 results in increased metabolism of Acetaminophen (PMID 20566340)
- Ethanol affects the reaction [CYP2E1 protein results in increased susceptibility to Acetaminophen] (PMID 11212141)
- Oxygen deficiency inhibits the reaction [Acetaminophen results in increased expression of CYP2E1 mRNA] (PMID 33811995)
- PPP2CA protein affects the reaction [Acetaminophen results in increased expression of CYP2E1 protein] (PMID 30567741)
- PPP2R5A protein affects the reaction [Acetaminophen results in increased expression of CYP2E1 mRNA] (PMID 30567741)
- PPP2R5A protein affects the reaction [Acetaminophen results in increased expression of CYP2E1 protein] (PMID 30567741)
- Acetaminophen results in decreased degradation of and results in increased activity of CYP3A4 protein (PMID 11811955)
- CYP3A4 protein promotes the reaction [Acetaminophen results in decreased abundance of Glutathione] (PMID 27485346)
- CYP3A4 protein results in increased metabolism of Acetaminophen (PMID 19460945, 33259822)
- CYP3A4 protein results in increased susceptibility to Acetaminophen (PMID 26706816, 26718876, 27485346)
- CYP3A4 results in increased metabolism of Acetaminophen (PMID 20566340)
- [Glycochenodeoxycholic Acid co-treated with Deoxycholic Acid co-treated with Chenodeoxycholic Acid co-treated with Glycodeoxycholic Acid co-treated with Glycocholic Acid co-treated with Acetaminophen] results in decreased expression of CYP3A4 mRNA (PMID 33819548)
- NR1I2 protein affects the reaction [CYP3A4 protein results in increased metabolism of Acetaminophen] (PMID 19460945)
- [Glycochenodeoxycholic Acid co-treated with Deoxycholic Acid co-treated with Chenodeoxycholic Acid co-treated with Glycodeoxycholic Acid co-treated with Glycocholic Acid co-treated with Acetaminophen] results in decreased expression of CYP3A5 mRNA (PMID 33819548)
- [Acetaminophen co-treated with Glycochenodeoxycholic Acid co-treated with Deoxycholic Acid co-treated with Chenodeoxycholic Acid co-treated with Glycodeoxycholic Acid co-treated with Glycocholic Acid] results in decreased expression of CYP7A1 mRNA (PMID 34589561)
- [Glycochenodeoxycholic Acid co-treated with Deoxycholic Acid co-treated with Chenodeoxycholic Acid co-treated with Glycodeoxycholic Acid co-treated with Glycocholic Acid co-treated with Acetaminophen] results in decreased expression of CYP7A1 mRNA (PMID 33819548)
- kaempferol analog inhibits the reaction [Acetaminophen results in increased expression of CYP7A1 mRNA] (PMID 36150480)
- [Glycochenodeoxycholic Acid co-treated with Deoxycholic Acid co-treated with Chenodeoxycholic Acid co-treated with Glycodeoxycholic Acid co-treated with Glycocholic Acid co-treated with Acetaminophen] results in decreased expression of CYP7B1 mRNA (PMID 33819548)
- [Glycochenodeoxycholic Acid co-treated with Deoxycholic Acid co-treated with Chenodeoxycholic Acid co-treated with Glycodeoxycholic Acid co-treated with Glycocholic Acid co-treated with Acetaminophen] results in decreased expression of CYP8B1 mRNA (PMID 33819548)
- DAP gene polymorphism affects the susceptibility to Acetaminophen (PMID 26104854)
- [Dietary Carbohydrates co-treated with Acetaminophen] results in increased expression of DAPK1 mRNA (PMID 17093179)
- [Acetaminophen co-treated with Lipopolysaccharides] results in decreased expression of DARS2 mRNA (PMID 31059760)
- [Acetaminophen co-treated with Glycochenodeoxycholic Acid co-treated with Deoxycholic Acid co-treated with Chenodeoxycholic Acid co-treated with Glycodeoxycholic Acid co-treated with Glycocholic Acid] results in increased expression of DDIT3 mRNA (PMID 34589561)
- [Dietary Carbohydrates co-treated with Acetaminophen] results in increased expression of DDIT4 mRNA (PMID 17093179)
- DDX56 gene polymorphism affects the susceptibility to Acetaminophen (PMID 26104854)
- [Dietary Carbohydrates co-treated with Acetaminophen] results in increased expression of DHRS9 mRNA (PMID 17093179)
- [Glycochenodeoxycholic Acid co-treated with Deoxycholic Acid co-treated with Chenodeoxycholic Acid co-treated with Glycodeoxycholic Acid co-treated with Glycocholic Acid co-treated with Acetaminophen] results in increased expression of DNAJB9 mRNA (PMID 33819548)
- [Glycochenodeoxycholic Acid co-treated with Deoxycholic Acid co-treated with Chenodeoxycholic Acid co-treated with Glycodeoxycholic Acid co-treated with Glycocholic Acid co-treated with Acetaminophen] results in increased expression of DNAJC10 mRNA (PMID 33819548)
- DNASE1L3 protein results in increased susceptibility to Acetaminophen (PMID 14725611)
- EFTUD2 gene polymorphism affects the susceptibility to Acetaminophen (PMID 26104854)
- Acetaminophen results in increased phosphorylation of and results in increased activity of EGFR protein (PMID 28123000)
- Acetaminophen results in increased expression of and affects the localization of EGR1 protein (PMID 27720869)
- caffeic acid affects the reaction [Acetaminophen results in increased expression of and affects the localization of EGR1 protein] (PMID 27720869)
- caffeic acid inhibits the reaction [Acetaminophen results in increased expression of EGR1 mRNA] (PMID 27720869)
- EGR1 protein affects the reaction [Acetaminophen results in increased expression of GADD45A mRNA] (PMID 27720869)
- EIF4E2 gene polymorphism affects the susceptibility to Acetaminophen (PMID 26104854)
- ENTR1 gene polymorphism affects the susceptibility to Acetaminophen (PMID 26104854)
- EPS8L2 gene polymorphism affects the susceptibility to Acetaminophen (PMID 26104854)
- Acetylcysteine inhibits the reaction [Acetaminophen results in increased expression of ERCC1 mRNA] (PMID 33971260)
- Acetaminophen inhibits the reaction [Estradiol promotes the reaction [ESR1 protein binds to ESR1 protein]] (PMID 15713566)
- [Acetaminophen co-treated with Lipopolysaccharides] results in decreased expression of ETFA mRNA (PMID 31059760)
- [Acetaminophen co-treated with Lipopolysaccharides] results in decreased expression of ETFB mRNA (PMID 31059760)
- [Acetaminophen co-treated with Lipopolysaccharides] results in decreased expression of ETFDH mRNA (PMID 31059760)
- [Acetaminophen co-treated with Glycochenodeoxycholic Acid co-treated with Deoxycholic Acid co-treated with Chenodeoxycholic Acid co-treated with Glycodeoxycholic Acid co-treated with Glycocholic Acid] results in decreased expression of FABP1 mRNA (PMID 34589561)
- [Acetaminophen co-treated with Lipopolysaccharides] results in decreased expression of FARS2 mRNA (PMID 31059760)
- [Acetaminophen co-treated with Lipopolysaccharides] affects the expression of FCER1G mRNA (PMID 31059760)
- [Acetaminophen co-treated with Lipopolysaccharides] results in increased expression of FCGR2A mRNA (PMID 31059760)
- [Acetaminophen co-treated with Lipopolysaccharides] results in decreased expression of FCGR2B mRNA (PMID 31059760)
- [Acetaminophen co-treated with Lipopolysaccharides] results in increased expression of FCGR2C mRNA (PMID 31059760)
- [Acetaminophen co-treated with Lipopolysaccharides] results in decreased expression of FCGR3A mRNA (PMID 31059760)
- [Acetaminophen co-treated with Lipopolysaccharides] results in decreased expression of FDX1 mRNA (PMID 31059760)
- Acetylcysteine inhibits the reaction [Acetaminophen results in increased expression of FEN1 mRNA] (PMID 33971260)
- [Acetaminophen co-treated with Glycochenodeoxycholic Acid co-treated with Deoxycholic Acid co-treated with Chenodeoxycholic Acid co-treated with Glycodeoxycholic Acid co-treated with Glycocholic Acid] results in decreased expression of FGA mRNA (PMID 34589561)
- [Glycochenodeoxycholic Acid co-treated with Deoxycholic Acid co-treated with Chenodeoxycholic Acid co-treated with Glycodeoxycholic Acid co-treated with Glycocholic Acid co-treated with Acetaminophen] results in decreased expression of FMO1 mRNA (PMID 33819548)
- FMO3 protein results in decreased susceptibility to Acetaminophen (PMID 24973094)
- [Glycochenodeoxycholic Acid co-treated with Deoxycholic Acid co-treated with Chenodeoxycholic Acid co-treated with Glycodeoxycholic Acid co-treated with Glycocholic Acid co-treated with Acetaminophen] results in increased expression of FTH1 mRNA (PMID 33819548)
- [Acetaminophen co-treated with Lipopolysaccharides] results in decreased expression of FXN mRNA (PMID 31059760)
- [Dietary Carbohydrates co-treated with Acetaminophen] results in increased expression of GAA mRNA (PMID 17093179)
- caffeic acid inhibits the reaction [Acetaminophen results in increased expression of GADD45A mRNA] (PMID 27720869)
- caffeic acid inhibits the reaction [Acetaminophen results in increased expression of GADD45A protein] (PMID 27720869)
- [Acetaminophen co-treated with Lipopolysaccharides] results in increased expression of GARS1 mRNA (PMID 31059760)
- [Acetaminophen co-treated with Glycochenodeoxycholic Acid co-treated with Deoxycholic Acid co-treated with Chenodeoxycholic Acid co-treated with Glycodeoxycholic Acid co-treated with Glycocholic Acid] results in decreased expression of GBA3 mRNA (PMID 34589561)
- Chlorogenic Acid promotes the reaction [Acetaminophen results in increased expression of GCLC mRNA] (PMID 29136249)
- pyrazolanthrone inhibits the reaction [Quercetin promotes the reaction [Acetaminophen results in increased expression of GCLC mRNA]] (PMID 25881548)
- Quercetin promotes the reaction [Acetaminophen results in increased expression of GCLC mRNA] (PMID 25881548)
- [Acetaminophen co-treated with Quercetin] results in increased expression of GCLM mRNA (PMID 25881548)
- [Glycochenodeoxycholic Acid co-treated with Deoxycholic Acid co-treated with Chenodeoxycholic Acid co-treated with Glycodeoxycholic Acid co-treated with Glycocholic Acid co-treated with Acetaminophen] results in increased expression of GCLM mRNA (PMID 33819548)
- pyrazolanthrone inhibits the reaction [[Acetaminophen co-treated with Quercetin] results in increased expression of GCLM mRNA] (PMID 25881548)
- SHP protein inhibits the reaction [Acetaminophen results in increased expression of GCLM protein] (PMID 37792503)
- GEM gene polymorphism affects the susceptibility to Acetaminophen (PMID 26104854)
- GFUS gene polymorphism affects the susceptibility to Acetaminophen (PMID 26104854)
- [Glycochenodeoxycholic Acid co-treated with Deoxycholic Acid co-treated with Chenodeoxycholic Acid co-treated with Glycodeoxycholic Acid co-treated with Glycocholic Acid co-treated with Acetaminophen] results in decreased expression of GJB1 mRNA (PMID 33819548)
- [Glycochenodeoxycholic Acid co-treated with Deoxycholic Acid co-treated with Chenodeoxycholic Acid co-treated with Glycodeoxycholic Acid co-treated with Glycocholic Acid co-treated with Acetaminophen] results in decreased expression of GJB2 mRNA (PMID 33819548)
- [Glycochenodeoxycholic Acid co-treated with Deoxycholic Acid co-treated with Chenodeoxycholic Acid co-treated with Glycodeoxycholic Acid co-treated with Glycocholic Acid co-treated with Acetaminophen] results in decreased expression of GK mRNA (PMID 33819548)
- GMPR gene polymorphism affects the susceptibility to Acetaminophen (PMID 26104854)
- [Acetaminophen co-treated with Glycochenodeoxycholic Acid co-treated with Deoxycholic Acid co-treated with Chenodeoxycholic Acid co-treated with Glycodeoxycholic Acid co-treated with Glycocholic Acid] results in increased expression of GOLGA2P10 mRNA (PMID 34589561)
- N-acetylsphingosine promotes the reaction [Acetaminophen results in increased activity of GOT1 protein] (PMID 33959992)
- oltipraz inhibits the reaction [Acetaminophen results in increased activity of GOT1 protein] (PMID 33959992)
- pyrazolanthrone inhibits the reaction [Acetaminophen results in increased activity of GOT1 protein] (PMID 33959992)
- [Acetaminophen co-treated with Glycochenodeoxycholic Acid co-treated with Deoxycholic Acid co-treated with Chenodeoxycholic Acid co-treated with Glycodeoxycholic Acid co-treated with Glycocholic Acid] results in increased expression of GPC5 mRNA (PMID 34589561)
- N-acetylsphingosine promotes the reaction [Acetaminophen results in increased activity of GPT protein] (PMID 33959992)
- oltipraz inhibits the reaction [Acetaminophen results in increased activity of GPT protein] (PMID 33959992)
- pyrazolanthrone inhibits the reaction [Acetaminophen results in increased activity of GPT protein] (PMID 33959992)
- [Rifampin co-treated with Acetaminophen] results in decreased activity of GPT protein (PMID 24685772)
- [Acetaminophen co-treated with Lipopolysaccharides] results in decreased expression of GPX1 mRNA (PMID 31059760)
- SIRT1 affects the reaction [Acetaminophen results in increased expression of GPX1 mRNA] (PMID 31077331)
- [Glycochenodeoxycholic Acid co-treated with Deoxycholic Acid co-treated with Chenodeoxycholic Acid co-treated with Glycodeoxycholic Acid co-treated with Glycocholic Acid co-treated with Acetaminophen] results in decreased expression of GPX2 mRNA (PMID 33819548)
- N-acetylsphingosine promotes the reaction [Acetaminophen results in decreased activity of GPX3 protein] (PMID 33959992)
- oltipraz inhibits the reaction [Acetaminophen results in decreased activity of GPX3 protein] (PMID 33959992)
- pyrazolanthrone inhibits the reaction [Acetaminophen results in decreased activity of GPX3 protein] (PMID 33959992)
- [Acetaminophen co-treated with Lipopolysaccharides] results in increased expression of GSR mRNA (PMID 31059760)
- celastrol inhibits the reaction [Acetaminophen results in decreased activity of GSR protein] (PMID 28984147)
- Acetaminophen results in decreased expression of and results in increased secretion of GSTA1 protein (PMID 31385618)
- [Glycochenodeoxycholic Acid co-treated with Deoxycholic Acid co-treated with Chenodeoxycholic Acid co-treated with Glycodeoxycholic Acid co-treated with Glycocholic Acid co-treated with Acetaminophen] results in decreased expression of GSTA1 mRNA (PMID 33819548)
- N-acetylsphingosine promotes the reaction [Acetaminophen results in decreased expression of and results in increased secretion of GSTA1 protein] (PMID 31385618)
- N-acetylsphingosine promotes the reaction [Acetaminophen results in decreased expression of GSTA1 mRNA] (PMID 31385618, 33959992)
- N-acetylsphingosine promotes the reaction [Acetaminophen results in decreased expression of GSTA1 protein] (PMID 33959992)
- oltipraz inhibits the reaction [Acetaminophen results in decreased expression of and results in increased secretion of GSTA1 protein] (PMID 31385618)
- oltipraz inhibits the reaction [Acetaminophen results in decreased expression of GSTA1 mRNA] (PMID 31385618, 33959992)
- oltipraz inhibits the reaction [Acetaminophen results in decreased expression of GSTA1 protein] (PMID 33959992)
- pyrazolanthrone inhibits the reaction [Acetaminophen results in decreased expression of GSTA1 mRNA] (PMID 33959992)
- pyrazolanthrone inhibits the reaction [Acetaminophen results in decreased expression of GSTA1 protein] (PMID 33959992)
- [Glycochenodeoxycholic Acid co-treated with Deoxycholic Acid co-treated with Chenodeoxycholic Acid co-treated with Glycodeoxycholic Acid co-treated with Glycocholic Acid co-treated with Acetaminophen] results in decreased expression of GSTA3 mRNA (PMID 33819548)
- [Glycochenodeoxycholic Acid co-treated with Deoxycholic Acid co-treated with Chenodeoxycholic Acid co-treated with Glycodeoxycholic Acid co-treated with Glycocholic Acid co-treated with Acetaminophen] results in decreased expression of GSTA4 mRNA (PMID 33819548)
- GSTP1 protein results in decreased susceptibility to Acetaminophen (PMID 22022436)
- [Glycochenodeoxycholic Acid co-treated with Deoxycholic Acid co-treated with Chenodeoxycholic Acid co-treated with Glycodeoxycholic Acid co-treated with Glycocholic Acid co-treated with Acetaminophen] results in decreased expression of GSTT1 mRNA (PMID 33819548)
- [Dietary Carbohydrates co-treated with Acetaminophen] results in increased expression of GYG1 mRNA (PMID 17093179)
- [Dietary Carbohydrates co-treated with Acetaminophen] results in decreased expression of GZMA mRNA (PMID 17093179)
- 2-(2,6-dimethylmorpholin-4-yl)-N-(5-(6-morpholin-4-yl-4-oxo-4H-pyran-2-yl)-9H-thioxanthen-2-yl)acetamide promotes the reaction [Acetaminophen results in increased expression of H2AX protein] (PMID 33971260)
- Acetylcysteine inhibits the reaction [Acetaminophen results in increased expression of H2AX protein] (PMID 33971260)
- Caffeine promotes the reaction [Acetaminophen results in increased expression of H2AX protein] (PMID 33971260)
- [Glycochenodeoxycholic Acid co-treated with Deoxycholic Acid co-treated with Chenodeoxycholic Acid co-treated with Glycodeoxycholic Acid co-treated with Glycocholic Acid co-treated with Acetaminophen] results in decreased expression of HACL1 mRNA (PMID 33819548)
- [Dietary Carbohydrates co-treated with Acetaminophen] results in increased expression of HAL mRNA (PMID 17093179)
- [Acetaminophen co-treated with Lipopolysaccharides] results in decreased expression of HARS2 mRNA (PMID 31059760)
- [Glycochenodeoxycholic Acid co-treated with Deoxycholic Acid co-treated with Chenodeoxycholic Acid co-treated with Glycodeoxycholic Acid co-treated with Glycocholic Acid co-treated with Acetaminophen] results in decreased expression of HGF mRNA (PMID 33819548)
- [Glycochenodeoxycholic Acid co-treated with Deoxycholic Acid co-treated with Chenodeoxycholic Acid co-treated with Glycodeoxycholic Acid co-treated with Glycocholic Acid co-treated with Acetaminophen] results in decreased expression of HMGCR mRNA (PMID 33819548)
- [Acetaminophen co-treated with Glycochenodeoxycholic Acid co-treated with Deoxycholic Acid co-treated with Chenodeoxycholic Acid co-treated with Glycodeoxycholic Acid co-treated with Glycocholic Acid] results in decreased expression of HMGCS2 mRNA (PMID 34589561)
- 1-aminobenzotriazole inhibits the reaction [[Acetaminophen co-treated with Buthionine Sulfoximine] results in increased expression of HMOX1 mRNA] (PMID 18227147)
- Buthionine Sulfoximine promotes the reaction [Acetaminophen results in increased expression of HMOX1 mRNA] (PMID 18227147)
- Chlorogenic Acid inhibits the reaction [Acetaminophen results in decreased expression of HMOX1 mRNA] (PMID 29136249)
